Emerging effect of ferroptosis in malaria immunity
Unraveling Cell Death Pathways during Malaria Infection: What Do We Know So Far?. Camille Sena-dos-Santos, et al. Cells. 2021 Feb;10(2):479. PMC7926694, Figure 6

The emerging effect of ferroptosis in malaria immunity. (A) An overview of the ferroptosis pathway. On the left side of the figure (white background), morphologically, ferroptotic cell death is distinguished by structural changes in mitochondria like outer membrane disruption and volume reduction as well as cell rounding followed by plasma membrane rupture. On the right, the genetic regulatory routes of ferroptosis. (B) The consumption of hemoglobin by Plasmodium releases Fe2+ atoms that may catalyze the Fenton reaction, causing iron–lipid peroxidation and hemolysis, this process being involved in anemia. (C) Variant S47 of TP53 impair ferroptosis, causing iron accumulation in macrophages, which elevates IL-10 levels and provides an anti-inflammatory response, limiting the immunopathological damage of malaria. (D) On the other hand, the induction of ferroptosis by the pharmacological blocking of SLC7A11 and GPX4 reduces Plasmodium liver parasitemia.

Candidate Homo sapiens genes, from OCR of the figure and alias matching: TP53, GLS2, GPX4, STEAP3, TF, NCOA4, SLC7A11
